MNXR179627: RXNQT-4175

Reaction: acetyl-CoA + 2-Oxo-9-methylthiononanoic acid = 2-(7'-Methylthio)heptylmalic acid + CoA
Not balanced or not checked.
Compounds:
- acetyl-CoA (MNXM1104266; chebi:57288), C23H34N7O17P3S, charge -4, SMILES CC(=O)SCCNC(=O)CCNC(=O)[C@H](O)C(C)(C)COP(=O)([O-])OP(=O)([O-])OC[C@H]1O[C@@H](N2C=NC3=C2N=CN=C3N)[C@H](O)[C@@H]1OP(=O)([O-])[O-]
- 2-Oxo-9-methylthiononanoic acid (MNXM3822; chebi:80974), C10H18O3S, charge 0, SMILES CSCCCCCCCC(=O)C(=O)O
- 2-(7'-Methylthio)heptylmalic acid (MNXM5450; chebi:80975), C12H22O5S, charge 0, SMILES CSCCCCCCCC(O)(CC(=O)O)C(=O)O
- CoA (MNXM727276; chebi:57287), C21H32N7O16P3S, charge -4, SMILES CC(C)(COP(=O)([O-])OP(=O)([O-])OC[C@H]1O[C@@H](N2C=NC3=C2N=CN=C3N)[C@H](O)[C@@H]1OP(=O)([O-])[O-])[C@@H](O)C(=O)NCCC(=O)NCCS

The same reaction in each source database:
- ModelSEED rxn31072 (RXNQT-4175; reac_1292): Acetyl-CoA + 9-Methylthio-2-nonanoic acid = CoA + 2-(7'-Methylthio)heptylmalate
